Polychlorinated Biphenyls
Perna viridis, Comparative Toxicogenomics Database, MeSH D011078

Polychlorinated Biphenyls results in increased expression of protein:
- CAT (PMID 16291185)
